Pathway figure: Three example models in the CODA-ML format
Paper: CODA-ML: context-specific biological knowledge representation for systemic physiology analysis. Mijin Kwon, et al. BMC Bioinformatics. 2019;20(Suppl 10):248. PMC6538558, F3
Automatic matches of the figure's words to Homo sapiens gene names (unchecked): GSK3B, EGFR, CDK4, CDK2, MYC, FGF1, FGFR1, CASP9, UBC

Caption: Three example models in the CODA-ML format. To evaluate the utility of the CODA-ML format, three different examples are introduced. a The RTK signaling pathway includes the MAPK / ERK and PI3K / AKT signaling pathways linked to two cancer-related functions. Many molecules in this pathway have molecular modifications or are protein complexes, which requires molecular representation in detail. b Different isoforms originated from the same gene may have different effects to the same function. The mechanisms of the actions of cisplatin and gemcitabine show that drugs may target different isoforms, which highlights that molecular isoforms are essential for precise representation of mechanisms of drug actions. c The mechanism of genistein actions for hypertension was inferred by a previous model in a computational way. This mechanism shows that mechanisms of drug actions particularly, for complex diseases, may involve inter-anatomical relationships as well as intra-anatomy relationships
